UTR1 (SGD:S000003810)
GO-CAM causal activity model. Organism: Saccharomyces cerevisiae S288C.

Annotated activities:
- UTR1 has NAD+ kinase activity [PMID 11425472]
- UTR1 has NADH kinase activity [PMID 15978040]
- UTR1 acts in NADP+ biosynthetic process [PMID 11425472]
- UTR1 acts in intracellular iron ion homeostasis [PMID 8662826]
Other statements:
- UTR1 (located in cytoplasm) [PMID 14562095]
- UTR1 (located in nucleus) [PMID 14562095]